Grb10 (MGI:MGI:103232)
GO-CAM causal activity model. Organism: Mus musculus.

Annotated activities:
- Grb10 acts causally upstream of or within signal transduction [author statement supported by traceable reference: PMID 9062339]
- Grb10 acts causally upstream of or within insulin-like growth factor receptor signaling pathway [physical interaction: PMID 12771153]
- Grb10 has protein binding; input Gigyf1 [physical interaction: PMID 12771153]
- Grb10 has protein binding; input Igf1r [physical interaction: PMID 12771153]
- Grb10 has protein binding; input Gigyf2 [physical interaction: PMID 12771153]
- Grb10 has protein-macromolecule adaptor activity [direct assay: PMID 9062339]
Other statements:
- Grb10 (located in cytosol) [author statement supported by traceable reference: PMID 9815134]